Reaction: RNase II degradation substrate mRNA + H2O = nucleoside 5'-phosphate
Not balanced or not checked.

The same reaction in each source database:
- ModelSEED: H2O + RNASE-II-DEGRADATION-SUBSTRATE-MRNA = Nucleoside-Monophosphates

Names: Ribonuclease II

Source identifiers: ModelSEED rxn41080
MetaNetX MNXR183844
